MNXR206933: reaction in the MetaNetX namespace

Reaction: octadecanoyl-CoA + acyl carrier protein = Octadecanoyl-ACP (n-C18:0ACP) + CoA
Not balanced or not checked.

The same reaction in each source database:
- VMH STCOATA: Coenzyme A + Octadecanoyl-ACP (n-C18:0ACP) => acyl carrier protein + Stearoyl-CoA (n-C18:0CoA)
